Riboflavin biosynthesis in Shewanella frigidimarina (strain NCIMB 400)

Class: Cofactor biosynthesis

Sub-pathway: 2-hydroxy-3-oxobutyl phosphate from D-ribulose 5-phosphate
Step 1 of 1: 3,4-dihydroxy-2-butanone 4-phosphate synthase, gene ribB (Sfri_3868), UniProt Q07WC1, EC 4.1.99.12
  D-ribulose 5-phosphate = (2S)-2-hydroxy-3-oxobutyl phosphate + formate + H(+) [RHEA:18457]
  Cofactors: Mg(2+), Mn(2+)
  Function: Catalyzes the conversion of D-ribulose 5-phosphate to formate and 3,4-dihydroxy-2-butanone 4-phosphate.
  Evidence for the pathway: by sequence model

Sub-pathway: 5-amino-6-(D-ribitylamino)uracil from GTP
Step 1 of 4: GTP cyclohydrolase-2, gene ribA (Sfri_2438), UniProt Q080N2, EC 3.5.4.25
  GTP + 4 H2O = 2,5-diamino-6-hydroxy-4-(5-phosphoribosylamino)-pyrimidine + formate + 2 phosphate + 3 H(+) [RHEA:23704]
  Cofactors: Zn(2+)
  Evidence for the pathway: by sequence model

Sub-pathway: riboflavin from 2-hydroxy-3-oxobutyl phosphate and 5-amino-6-(D-ribitylamino)uracil
Step 1 of 2: 6,7-dimethyl-8-ribityllumazine synthase, gene ribH (Sfri_1038), UniProt Q086C4, EC 2.5.1.78
  (2S)-2-hydroxy-3-oxobutyl phosphate + 5-amino-6-(D-ribitylamino)uracil = 6,7-dimethyl-8-(1-D-ribityl)lumazine + phosphate + 2 H2O + H(+) [RHEA:26152]
  Function: Catalyzes the formation of 6,7-dimethyl-8-ribityllumazine by condensation of 5-amino-6-(D-ribitylamino)uracil with 3,4-dihydroxy-2-butanone 4-phosphate. This is the penultimate step in the biosynthesis of riboflavin.
  Evidence for the pathway: by sequence model
